A biosynthetic gene cluster
Organism: Streptomyces venezuelae ATCC 10712 (NCBI taxon 953739)
Biosynthetic class: NRPS, Type I (thioesterases SVEN_0922; release by reductive release)
Locus: FR845719.1, positions 1039846-1061851. Evidence linking the locus to the compound: Knock-out studies; Enzymatic assays; Heterologous expression; Gene expression correlated with compound production
Annotation: completeness complete, quality questionable.

Genes, in cluster order
- SVEN_0913 (CCA54200.1): CmlR
- SVEN_0914 (CCA54201.1): CmlL. predicted role: biosynthetic, additional; domain order ACPS
- SVEN_0915 (CCA54202.1): CmlN. predicted role: transport
- SVEN_0916 (CCA54203.1): CmlF. predicted role: transport
- SVEN_0917 (CCA54204.1): CmlE. EC 2.5.1.54
- SVEN_0918 (CCA54205.1): CmlD
- SVEN_0919 (CCA54206.1): CmlC. EC 1.3.1.-
- SVEN_0920 (CCA54207.1): CmlB. predicted role: biosynthetic, additional; EC 2.6.1.85
- SVEN_0921 (CCA54208.1): CmlA
- SVEN_0922 (CCA54209.1): CmlP. predicted role: biosynthetic; domain order AMP-binding - PP-binding - TD
- SVEN_0923 (CCA54210.1): CmlH
- SVEN_0924 (CCA54211.1): CmlI. predicted role: biosynthetic, additional; domains AurF
- SVEN_0925 (CCA54212.1): CmlM
- SVEN_0926 (CCA54213.1): CmlJ. predicted role: biosynthetic, additional; domain order PKS_KR
- SVEN_0927 (CCA54214.1): CmlK. predicted role: biosynthetic, additional; domain order AMP-binding; EC 6.2.1.3
- SVEN_0928 (CCA54215.1): CmlS. predicted role: biosynthetic, additional; domains Pyr_redox_2, Trp_halogenase
- SVEN_0929 (CCA54216.1): CmlT. predicted role: biosynthetic, additional

References: doi:10.1126/science.106.2757.417

This cluster makes chloramphenicol (MIBiG BGC0000893).

Compounds
- chloramphenicol: C11H12Cl2N2O5, 322.0123 Da; SMILES OCC(NC(=O)C(Cl)Cl)C(O)C1=CC=C(C=C1)N(=O)=O; bioactivity: Antibiotic (antibacterial); structure evidence: Mass spectrometry [doi:10.1126/science.106.2757.417]; database ids npatlas:NPA016373, pubchem:5959, chemspider:5744